Automatic matches of the figure's words to Homo sapiens gene names (unchecked): CD44, FOXO1, MDM2, HSP90AA1, TSC2, PTEN, UBC, GSK3B, TERT, MTOR, PTMS

Caption: The CD44 protein-protein interaction pathways were performed by String 9.0 Web software. The CD44 can turn on the PI3 K/AKT/mTOR pathway, which is responsible for the proliferation and is required for survival of the majority of cells.
Paper: Characterization of Silk Fibroin Modified Surface: A Proteomic View of Cellular Response Proteins Induced by Biomaterials. Ming-Hui Yang, et al. Biomed Res Int. 2014;2014:209469. PMC3982454, Figure 8
Pathway figure: CD44 protein-protein interaction pathways were performed by String 9.0 Web software
